Talipexole hydrochloride (JAN)
KEGG drug D01505
Also called: Domin (TN)

Properties:
  Formula: C10H15N3S. 2HCl
  Exact mass: 281.0520
  Mol weight: 282.23

Efficacy:
  Antiparkinsonian, Dopamine D2 receptor agonist

Targets:
  DRD2

Pathways of the targets:
  Neuroactive ligand-receptor interaction (hsa04080)
  Dopaminergic synapse (hsa04728)
  Parkinson disease (hsa05012)

Class:
  Neuropsychiatric agent
  DG01472  Dopamine agonist
  DG01468  Dopamine D2-receptor agonist

Classification:
  Drug groups > Neuropsychiatric agent > DG01472  Dopamine agonist > DG01468  Dopamine D2-receptor agonist > DG01326  Talipexole
  Target-based classification of drugs > G Protein-coupled receptors > Rhodopsin family > Dopamine > DRD2

Comment:
  Chemical structure group: DG01326

Cross-references:
  CAS: 36085-73-1
  PubChem: 7848568
  ChEBI: 32179
  LigandBox: D01505
  J-GLOBAL: J246.945F
